17alpha-ethynylestr-5(10)-ene-3alpha,17beta-diol
Rattus norvegicus, Comparative Toxicogenomics Database, MeSH C002029

17alpha-ethynylestr-5(10)-ene-3alpha,17beta-diol results in decreased expression of protein:
- Ccna2, Ccne1, Cdk4 (PMID 16019103)

17alpha-ethynylestr-5(10)-ene-3alpha,17beta-diol results in increased expression of protein:
- Cdkn1a, Tp53 (PMID 16019103)

17alpha-ethynylestr-5(10)-ene-3alpha,17beta-diol results in increased expression of mRNA:
- Cyp2b1, Cyp2b2 (PMID 7513451)

Interactions in context:
- 17alpha-ethynylestr-5(10)-ene-3alpha,17beta-diol results in decreased expression of and results in decreased activity of CDK2 protein (PMID 16019103)
